Relations of Homo sapiens arsenite(2-) in HumanCyc, through Pathway Commons
These relations were computed from reaction records, so a cited paper may support only one of the underlying steps.

arsenite(2-) is produced from arsenite(1-).
arsenite(2-) is used to produce arsenite(3-).